2-Hydroxycarbamazepine <=> 2,3-Dihydroxycarbamazepine
KEGG reaction R08320

[Equation]
2-Hydroxycarbamazepine <=> 2,3-Dihydroxycarbamazepine

[Compounds]
  2-Hydroxycarbamazepine (C16601, C15H12N2O2)
  2,3-Dihydroxycarbamazepine (C16603, C15H12N2O3)

[Substrate-product pairs]
  2-Hydroxycarbamazepine / 2,3-Dihydroxycarbamazepine (RC00046)

[Pathways]
  Drug metabolism - cytochrome P450 (map00982)

[Comment]
  unclear reaction
  incomplete reaction
